Structural Analysis and Design Technique (SADT) graphic notation and example of hierarchical decomposition
Using structured analysis and design technique to characterize barriers and facilitators to outpatient care coordination after emergency department-initiated buprenorphine. Stephen G Henry, et al. J Subst Use Addict Treat. 2026 Oct;189(NA). PMC13270576, F1

The box labeled A2 in the top figure is a single SADT activity. Horizontal arrows denote “inputs” and “outputs” to activities. Activity A2 “transforms” patients with OUD who accept treatment into patients with a treatment plan and scheduled appointments. Downward arrows (“controls”) indicate constraints on or rules governing activities. Upward arrows (“mechanisms”) indicate persons or resources required for the activity. Multiple outputs are possible based on the outcome of activity A2. The bottom figure shows A2 decomposed into constituent sub-activities. Nonshaded figures are patients moving along the expected clinical pathway; shaded figures are patients at risk of falling out of the pathway. Bup Rx: buprenorphine prescription; MAT: medication for addiction treatment; OUD: opioid use disorder; SUN: substance use navigator
